MNXR154928: Biotin synthase

Reaction: (4R,5S)-dethiobiotin + S-adenosyl-L-methionine + L-cysteine = 5'-deoxyadenosine + L-alanine + H(+) + biotin + L-methionine
Mass and charge balanced.
Compounds:
- (4R,5S)-dethiobiotin (MNXM1020; chebi:149473), C10H17N2O3, charge -1, SMILES C[C@@H]1NC(=O)N[C@@H]1CCCCCC(=O)[O-]
- S-adenosyl-L-methionine (MNXM1363767; chebi:59789), C15H23N6O5S, charge 1, SMILES C[S+](CC[C@H]([NH3+])C(=O)[O-])C[C@H]1O[C@@H](N2C=NC3=C2N=CN=C3N)[C@H](O)[C@@H]1O
- L-cysteine (MNXM738068; chebi:35235), C3H7NO2S, charge 0, SMILES [NH3+][C@@H](CS)C(=O)[O-]
- 5'-deoxyadenosine (MNXM1103313; chebi:17319), C10H13N5O3, charge 0, SMILES C[C@H]1O[C@@H](N2C=NC3=C2N=CN=C3N)[C@H](O)[C@@H]1O
- L-alanine (MNXM1105732; chebi:57972), C3H7NO2, charge 0, SMILES C[C@H]([NH3+])C(=O)[O-]
- H(+) (MNXM1; mnx:PROTON), H, charge 1, SMILES [H+]
- biotin (MNXM304; chebi:57586), C10H15N2O3S, charge -1, SMILES O=C([O-])CCCC[C@@H]1SC[C@@H]2NC(=O)N[C@@H]21
- L-methionine (MNXM738804; chebi:57844), C5H11NO2S, charge 0, SMILES CSCC[C@H]([NH3+])C(=O)[O-]

The same reaction in each source database:
- BiGG BTS6 (Biotin synthase): L-Alanine + Biotin + 5'-Deoxyadenosine + H+ + L-Methionine = S-Adenosyl-L-methionine + L-Cysteine + Dethiobiotin
- BiGG BTS_m (Biotin synthase): L-Alanine + H+ + L-Methionine + Biotin + 5'-Deoxyadenosine = S-Adenosyl-L-methionine + L-Cysteine + Dethiobiotin
